EC 5.5.1.11: dichloromuconate cycloisomerase (BRENDA)
Reaction: 2,4-Dichloro-2,5-dihydro-5-oxofuran-2-acetate = 2,4-dichloro-cis,cis-muconate
Class: Isomerases > Intramolecular lyases > Intramolecular lyases (only sub-subclass identified to date)
Synonyms: dichloromuconate cycloisomerase, isomerase, dichloromuconate cyclo-, more (not identical with EC 5.5.1.1 or EC 5.5.1.7)
MetaCyc pathways: 1,4-dichlorobenzene degradation; 3,5-dichlorocatechol degradation
KEGG pathways: Chlorocyclohexane and chlorobenzene degradation; Microbial metabolism in diverse environments

Kuhm, A.E.; Schloemann, M.; Knackmuss, H.J.; Pieper, D.H. Purification and characterization of dichloromuconate cycloisomerase from Alcaligenes eutrophus JMP 134 (1990), Biochem. J., 266, 877-883.
Organisms: Cupriavidus necator, Cupriavidus necator JMP 134-1
Protein: JMP 134 [Cupriavidus necator, Cupriavidus necator JMP 134-1]
Substrates and products: 2,4-dichloro-cis,cis-muconate -> 4-carboxymethylene-3-chlorobut-2-en-4-olide + HCl [Cupriavidus necator, Cupriavidus necator JMP 134-1]; 2-Chloro-cis,cis-muconate -> ? [Cupriavidus necator, Cupriavidus necator JMP 134-1]; 2-Methyl-cis,cis-muconate -> ? [Cupriavidus necator, Cupriavidus necator JMP 134-1]; 3-chloro-cis,cis-muconate -> ? [Cupriavidus necator]; 3-Methyl-cis,cis-muconate -> ? [Cupriavidus necator, Cupriavidus necator JMP 134-1]; cis,cis-Muconate -> ? [Cupriavidus necator, Cupriavidus necator JMP 134-1]
Cofactors: thiol groups required [Cupriavidus necator]
Metals and ions: Mn2+ (requirement) [Cupriavidus necator]
Inhibitors (-): citrate [Cupriavidus necator]; EDTA (1.3 mM) [Cupriavidus necator]; PCMB [Cupriavidus necator]; phosphate [Cupriavidus necator]; succinate [Cupriavidus necator]
KM: 0.02 mM for 2,4-dichloro-cis,cis-muconate [Cupriavidus necator]; 0.128 mM for 2-methyl-cis,cis-muconate [Cupriavidus necator]; 0.158 mM for 3-methyl-cis,cis-muconate [Cupriavidus necator]; 0.304 mM for 3-chloro-cis,cis-muconate [Cupriavidus necator]; 0.502 mM for 2-chloro-cis,cis-muconate [Cupriavidus necator]; 4.2 mM for cis,cis-muconate [Cupriavidus necator]
kcat: 10.2 s-1 for 2-methyl-cis,cis-muconate [Cupriavidus necator]; 15.8 s-1 for 2-chloro-cis,cis-muconate [Cupriavidus necator]; 51.5 s-1 for cis,cis-muconate [Cupriavidus necator]; 54.8 s-1 for 3-methyl-cis,cis-muconate [Cupriavidus necator]; 63.7 s-1 for 2,4-dichloro-cis,cis-muconate [Cupriavidus necator]; 119 s-1 for 3-chloro-cis,cis-muconate [Cupriavidus necator]
Specific activity: 80.4 µmol/min/mg [Cupriavidus necator]
Source tissue: culture condition:2,4-dichlorophenoxyacetic acid-grown cell [Cupriavidus necator]; culture condition:benzoate-grown cell [Cupriavidus necator]
Subunits: hexamer (6 * 40000, SDS-PAGE) [Cupriavidus necator]
Molecular weight: 40000 Da (6 * 40000, SDS-PAGE) [Cupriavidus necator]; 270000 Da (gel filtration) [Cupriavidus necator]
pH optimum: 6 [Cupriavidus necator]
pH range: 5.5-8 (above 80% of activity maximum at pH 5.5 and 8) [Cupriavidus necator]
Storage: -16°C, without MnSO4, 95% loss of activity after 10 days [Cupriavidus necator]; 4°C, pH 7.5-8.5, 10-30% loss of activity after 24 h [Cupriavidus necator]

Pieper, D.H.; Stadler-Fritzsche, K.; Engesser, K.H.; Knackmuss, H.J. Metabolism of 2-chloro-4-methylphenoxyacetate by Alcaligenes eutrophus JMP 134 (1993), Arch. Microbiol., 160, 169-178.
Organisms: Cupriavidus necator, Cupriavidus necator JMP 134-1
Protein: JMP 134 [Cupriavidus necator, Cupriavidus necator JMP 134-1]
Natural substrates and products: 2,4-dichloro-cis,cis-muconate => 4-carboxymethylene-3-chlorobut-2-en-4-olide + HCl (enzyme is involved in 3,5-dichloro-catechol metabolism; product: The intermediate (2,4-dichloro-5-oxo-2,5-dihydrofuran-2-yl)acetic acid (i.e. 3,5-dichloro-2,5-dihydro-2-oxofuran-5-acetate) is spontanously dehalogenated to 4-carboxymethylene-3-chlorobut-2-en-4-olide (i.e. 2-chlorodienelactone)) [Cupriavidus necator]
Substrates and products: 2,4-dichloro-cis,cis-muconate => 4-carboxymethylene-3-chlorobut-2-en-4-olide + HCl (product: The intermediate (2,4-dichloro-5-oxo-2,5-dihydrofuran-2-yl)acetic acid (i.e. 3,5-dichloro-2,5-dihydro-2-oxofuran-5-acetate) is spontanously dehalogenated to 4-carboxymethylene-3-chlorobut-2-en-4-olide (i.e. 2-chlorodienelactone)) [Cupriavidus necator, Cupriavidus necator JMP 134-1]; 2-chloro-4-methyl-cis,cis-muconate -> 2-chloro-4-methyl-muconolactone (product: 4-carboxymethyl-2-chlorobut-4-methylbut-2-en-4-olide) [Cupriavidus necator]
KM: 0.06 mM for 2-chloro-4-methyl-cis,cis-muconate (pH 8.0) [Cupriavidus necator]
kcat: kcat of 2-chloro-4-methyl-cis,cis-musconate is about 55% of that found for 2,4-dichloro-cis,cis-musconate [Cupriavidus necator]
Specific activity: 0.13 µmol/min/mg (enzyme from cells induced with 2-chloro-4-methylphenoxyacetic acid) [Cupriavidus necator]; 0.24 µmol/min/mg (enzyme from cells induced with 2,4-dichlorophenoxyacetic acid) [Cupriavidus necator]